BC018473 (MGI:MGI:3039625)
Organism: Mus musculus
Type: Gene Ontology causal activity model

Annotated activities:
- BC018473 acts causally upstream of or within response to bacterium [expression pattern: PMID 23012479]